Type: synthetic organic

Targets:
- GluN1 [GRIN1] (antagonist, selective; human)
- GluN2A [GRIN2A] (antagonist, selective; human)
- GluN2B [GRIN2B] (antagonist, selective; human)
- GluN2C [GRIN2C] (antagonist, selective; human)
- GluN2D [GRIN2D] (antagonist, selective; human)
- Glycine Receptor (All subtypes) (subunit-specific, inhibition; α2 > α1; PMID 14645455)
- glycine receptor α2 subunit [GLRA2] (antagonist, selective; pIC50 3.7; human)

Ligand: 5,7-dichlorokynurenic acid